Reaction: H2O + Pristanoyl-CoA <-> Coenzyme A + Pristanate (SABIO-RK)
MetaNetX Reaction: MNXR127570
Rhea Reaction: 40416

Mus musculus: Thiolester hydrolases (EC 3.1.2), Acot6 (Q32Q92). Source: Peroxisomes contain a specific phytanoyl-CoA/pristanoyl-CoA thioesterase acting as a novel auxiliary enzyme in alpha- and beta-oxidation of methyl-branched fatty acids in mouse (PMID 17613526).
  - H2O + Pristanoyl-CoA => Pristanate + Coenzyme A; tissue kidney; rate law Michaelis-Menten; recombinant; pH 7.4; Km(Pristanoyl-CoA) 2.4e-05 M, Vmax 5.333e-05 mol s^-1 g^-1, concentration(Pristanoyl-CoA) 0 to 5e-05 M
  - H2O + Pristanoyl-CoA => Pristanate + Coenzyme A; tissue liver; rate law Michaelis-Menten; pH 7.4; concentration(Pristanoyl-CoA) 0 to 5e-05 M, Vmax 3.583e-06 mol s^-1 g^-1, Km(Pristanoyl-CoA) 3.5e-05 M